ogt.1 (ZFIN:ZDB-GENE-030131-9631)
Organism: Danio rerio
Type: Gene Ontology causal activity model

Annotated activities:
- ogt.1 acts causally upstream of or within protein O-linked glycosylation [PMID 16188232]
- ogt.1 has protein N-acetylglucosaminyltransferase activity [PMID 19383152]